Mb21d2 (MGI:MGI:1917028)
GO-CAM causal activity model. Organism: Mus musculus.

Annotated activities:
- Mb21d2 has protein-containing complex binding [sequence orthology: PMID 23209302]